MNXR101387: Mannase

Reaction: D-mannose + Mannobiose (beta-1,4) = Mannotriose (beta-1,4) + H2O
Not balanced or not checked.
Compounds:
- D-mannose (MNXM1364107; chebi:4208), C6H12O6, charge 0, SMILES OC[C@H]1OC(O)[C@@H](O)[C@@H](O)[C@@H]1O
- Mannobiose (beta-1,4) (MNXM147141; biggM:manb)
- Mannotriose (beta-1,4) (MNXM147143; biggM:mantr)
- H2O (WATER; mnx:WATER), H2O, charge 0, SMILES [H]O[H]

The same reaction in each source database:
- BiGG MANA2 (Mannase): D-Mannose + Mannobiose (beta-1,4) = H2O H2O + Mannotriose (beta-1,4)
